1-(2-methylbenzoxazol-6-yl)-3-(1,5)naphthyridin-4-yl urea
Mus musculus, Comparative Toxicogenomics Database, MeSH C420062

1-(2-methylbenzoxazol-6-yl)-3-(1,5)naphthyridin-4-yl urea results in decreased activity of protein:
- Hcrtr1 (PMID 26799708)

Interactions in context:
- 1-(2-methylbenzoxazol-6-yl)-3-(1,5)naphthyridin-4-yl urea inhibits the reaction [HCRT protein modified form results in decreased abundance of Phosphatidylinositol 4,5-Diphosphate] (PMID 27071101)
- 1-(2-methylbenzoxazol-6-yl)-3-(1,5)naphthyridin-4-yl urea inhibits the reaction [HCRT protein modified form results in increased chemical synthesis of glyceryl 2-arachidonate] (PMID 27071101)
- 1-(2-methylbenzoxazol-6-yl)-3-(1,5)naphthyridin-4-yl urea inhibits the reaction [HCRT protein modified form results in increased expression of POMC mRNA] (PMID 27071101)
- 1-(2-methylbenzoxazol-6-yl)-3-(1,5)naphthyridin-4-yl urea inhibits the reaction [HCRT protein modified form results in increased expression of POMC protein] (PMID 27071101)
- 1-(2-methylbenzoxazol-6-yl)-3-(1,5)naphthyridin-4-yl urea inhibits the reaction [HCRT protein modified form results in increased expression of POMC protein modified form] (PMID 27071101)
- 1-(2-methylbenzoxazol-6-yl)-3-(1,5)naphthyridin-4-yl urea inhibits the reaction [HCRT protein modified form results in increased phosphorylation of and results in increased activity of STAT3 protein] (PMID 27071101)
- 1-(2-methylbenzoxazol-6-yl)-3-(1,5)naphthyridin-4-yl urea inhibits the reaction [HCRT protein modified form results in increased phosphorylation of MAPK1 protein] (PMID 27071101)
- 1-(2-methylbenzoxazol-6-yl)-3-(1,5)naphthyridin-4-yl urea inhibits the reaction [HCRT protein modified form results in increased phosphorylation of MAPK3 protein] (PMID 27071101)
- 1-(2-methylbenzoxazol-6-yl)-3-(1,5)naphthyridin-4-yl urea inhibits the reaction [LEP gene mutant form results in decreased expression of POMC mRNA] (PMID 27071101)
- 1-(2-methylbenzoxazol-6-yl)-3-(1,5)naphthyridin-4-yl urea inhibits the reaction [LEP gene mutant form results in decreased expression of POMC protein] (PMID 27071101)
- 1-(2-methylbenzoxazol-6-yl)-3-(1,5)naphthyridin-4-yl urea inhibits the reaction [LEP gene mutant form results in decreased secretion of POMC protein modified form] (PMID 27071101)
- 1-(2-methylbenzoxazol-6-yl)-3-(1,5)naphthyridin-4-yl urea inhibits the reaction [Dietary Fats results in decreased expression of POMC mRNA] (PMID 27071101)
- 1-(2-methylbenzoxazol-6-yl)-3-(1,5)naphthyridin-4-yl urea inhibits the reaction [Dietary Fats results in decreased expression of POMC protein] (PMID 27071101)
- 1-(2-methylbenzoxazol-6-yl)-3-(1,5)naphthyridin-4-yl urea inhibits the reaction [Dietary Fats results in decreased secretion of POMC protein modified form] (PMID 27071101)
